Organism: Homo sapiens

Regulation collected from pathway and interaction resources:
NEK6 (Serine/threonine-protein kinase Nek6) inhibits [this gene product] [PhosphoSite, SIGNOR; PMID 28684116, 31016558]
PPIA (Peptidyl-prolyl cis-trans isomerase A) acts on [this gene product] [CellChatDB, CellPhoneDB, HPRD, Wang; PMID 36012604, 11943775]
CAV1 (Caveolin-1) inhibits [this gene product] [HPRD, Wang; PMID 15201341]
CUL1+RBX1+SKP1 complex inhibits [this gene product] [SIGNOR; PMID 28117675]
FBXO22 (F-box only protein 22) inhibits [this gene product] [SIGNOR; PMID 28117675]
FYN (Tyrosine-protein kinase Fyn) activates [this gene product] [PhosphoSite, SIGNOR; PMID 32291412]
Signalling regulators without a cited paper, each activates [this gene product]: CRP, PPIB [Wang]
SP1 (Transcription factor Sp1) induces transcription of [this gene product] [DoRothEA-A, ExTRI, GEREDB, HTRI, HTRIdb, JASPAR, NTNU.Curated, TFactS, TRRD, TRRUST, DoRothEA confidence A; PMID 11814679, 20384626, 20629990, 21470566, 22678117, 24906624]
MYC (Myc proto-oncogene protein) induces transcription of [this gene product] [DoRothEA-A, ExTRI, HTRI, HTRIdb, RegNetwork, TRED, DoRothEA confidence A; PMID 12695333, 24906624]
AR (Androgen receptor) induces transcription of [this gene product] [TRRUST, DoRothEA confidence D; PMID 14633669]
SP3 (Transcription factor Sp3) induces transcription of [this gene product] [ExTRI, GEREDB, TRRUST, DoRothEA confidence D; PMID 11814679]
hsa-miR-22-3p targets the mRNA of [this gene product] [miRTarBase; PMID 24906624, 28184176]
hsa-miR-340-5p targets the mRNA of [this gene product] [miRTarBase; PMID 34993704]
Phosphorylation at Tyr140 by FYN [PhosphoSite, SIGNOR; PMID 32291412]
Phosphorylation at Tyr183 by FYN [PhosphoSite, SIGNOR; PMID 32291412]
Phosphorylation at Ser252 by NEK6 [PhosphoSite]
Phosphorylation at Ser368 by NEK6 [SIGNOR; PMID 31016558]
Binding partners, no direction known: [this gene product] [HINT, HPRD; PMID 18430721, 19768682, 21620857, 25132548, 36385956, 15201341]; MMP1 [HPRD, SPIKE; PMID 10706100, 16189514]; PDLIM7 [HPRD, SPIKE; PMID 16189514, 16713569]

Intercellular roles and location: adhesion, cell adhesion, cell surface, cell surface ligand, extracellular, intracellular, plasma membrane, plasma membrane transmembrane, receptor, transmembrane
NetPath pathways: Thyroid-stimulating hormone (TSH)

Target: BSG
Identifier: P35613
Protein name: Basigin